Pathway figure: Formation of ceramide in mammalian cells
Paper: A chicken-or-egg conundrum in apoptosis: which comes first? Ceramide or PKCδ?. Steven Grant, et al. J Clin Invest. 2002 Mar 15;109(6):717-719. PMC150920, Figure 1

Caption: Formation of ceramide in mammalian cells. Many stress stimuli, including anticancer drugs, γ-radiation, ultraviolet, cytokines, and growth factor withdrawal, activate sphingomyelinases, which remove the head group from the membrane phospholipid sphingomyelin, forming ceramide. An opposing reaction, catalyzed by sphingomyelin synthase, occurs when phosphocholine is transferred from phosphatidylcholine to the primary hydroxyl of ceramide, producing sphingomyelin and diacylglycerol. In addition, ceramide can be produced through a de novo biosynthetic pathway, described in the text. Sphingosine is not produced by the de novo pathway and can only be formed by deacylation of ceramide catalyzed by ceramidases.
